# MYD88
Type: protein
Organism: Homo sapiens
Identifier: Q99836
Protein name: Myeloid differentiation primary response protein MyD88

Targets:
- MYD88 up-regulates the activity of DHX36 by binding. PMID 20696886
- MYD88 up-regulates the activity of DHX9 by binding. PMID 20696886
- MYD88 up-regulates the activity of IRAK1 by binding. PMID 39619146, PMID 10217414
- MYD88 up-regulates the activity of IRAK4 by binding. PMID 12297423, PMID 17548806
- MYD88 up-regulates the activity of TRAF3 by binding. PMID 16306937
- MYD88 up-regulates the activity of TRAF6 by binding. PMID 28404732